# RPS6KA3
Organism: Homo sapiens
Modification: phosphorylation
Protein name: Ribosomal protein S6 kinase alpha-3

Substrates and sites (the sources may list a subunit or partner of the modifying enzyme):
ATF4: Ser245 [KEA, PhosphoSite, REACH, RLIMS-P, SIGNOR, Sparser, phosphoELM; PMID 15109498, 27321283]
BAD: Ser75 [HPRD, KEA, PhosphoSite, REACH, SIGNOR, Sparser, phosphoELM; PMID 11983683, 17570479, 19282669, 23936765]; Ser99 [HPRD, PhosphoSite, phosphoELM]
CASP8: Thr263 [PhosphoSite, REACH, RLIMS-P, SIGNOR, Sparser; PMID 21183680, 23936765]
CDKN1B: Ser10 [PhosphoSite]; Thr198 [HPRD, KEA, PhosphoNetworks, PhosphoSite, phosphoELM; PMID 12042314, 14504289]
CIC: Ser173 [HPRD, PhosphoSite, SIGNOR, phosphoELM; PMID 21087211]
CREB1: Ser133 [HPRD, KEA, PhosphoSite, phosphoELM; PMID 11160957, 11175347, 8688081, 9687510, 9829964, 11018520, 11698596, 11909979, 11969286, 12235136, 12356771, 15733869, 17570479, 7958915, 8887554, 9528766]
DAPK1: Ser289 [KEA, PhosphoNetworks, PhosphoSite, REACH, dbPTM, phosphoELM; PMID 16213824, 21785723]
EEF2K: Ser366 [KEA; PMID 11171059, 11500364, 14709557, 15024086, 17570479]
EIF2AK2: Thr451 [HPRD, PhosphoSite, SIGNOR, phosphoELM; PMID 17404396]
EIF2S1: Ser52 [HPRD, PhosphoSite, phosphoELM]
EPHA2: Ser897 [PhosphoSite, REACH; PMID 26158630]
ESR1: Ser118 [HPRD, PhosphoSite, phosphoELM]; Ser167 [HPRD, KEA, PhosphoSite, REACH, SIGNOR, Sparser, phosphoELM; PMID 11139588, 11432835, 11507039, 9528769, 17570479, 7838153, 19112174, 23936765]
FGFR1: Ser789 [PhosphoSite, RLIMS-P, SIGNOR, Sparser; PMID 24141780, 30577533, 31146385]
FLNA: Ser2152 [HPRD, KEA, PhosphoSite, phosphoELM; PMID 12198493, 15024089]
FOS: Ser362 [HPRD, KEA, PhosphoNetworks, PhosphoSite, REACH, phosphoELM; PMID 1545828, 15719069, 17570479, 8248197, 9920881, 23936765]; Ser374 [KEA; PMID 12134156]
FOXN2: Ser365 [PhosphoSite, SIGNOR; PMID 29396548]; Ser369 [PhosphoSite, SIGNOR; PMID 29396548]
GMFB: Thr27 [HPRD, KEA, PhosphoSite, phosphoELM; PMID 9030586]
GSK3A: Ser21 [HPRD, KEA, PhosphoSite, SIGNOR, phosphoELM; PMID 17570479, 11583116]
GSK3B: Ser9 [HPRD, KEA, PhosphoSite, REACH, RLIMS-P, Sparser, phosphoELM; PMID 11035810, 12054501, 12147701, 16039586, 16543730, 8524413, 24055036, 26253302, 26473154]
H2AX: Ser17 [PhosphoSite, REACH, RLIMS-P, SIGNOR; PMID 21224359]
H2BC3: Ser33 [PhosphoSite, SIGNOR; PMID 21646345]
H3-3B: Ser11 [SIGNOR; PMID 10464286, 14625384, 15994958]
H3-4: Ser11 [HPRD, KEA, PhosphoSite; PMID 10436156]
H3C3: Ser11 [PhosphoSite, SIGNOR; PMID 10464286, 14625384, 15994958]
HMGN1: Ser7 [HPRD, KEA, PhosphoSite, SIGNOR, phosphoELM; PMID 11438671, 12773393, 17924679, 20166139]; Ser21 [HPRD, KEA, PhosphoSite, SIGNOR, phosphoELM; PMID 10739259, 11438671, 20068231]; Ser25 [HPRD, KEA, PhosphoSite, SIGNOR, phosphoELM; PMID 11438671, 20068231]
HMGN2: Ser25 [HPRD, KEA, PhosphoSite, SIGNOR; PMID 11438671]; Ser29 [HPRD, KEA, PhosphoSite, SIGNOR, phosphoELM; PMID 11438671]
KCNK3: Ser393 [PhosphoSite, SIGNOR; PMID 21357689]
KRT18: Ser53 [HPRD, KEA, PhosphoSite, SIGNOR, Sparser, phosphoELM; PMID 1374067, 17924679, 18669648, 19007248, 20068231, 7523419, 15368451, 23936765]
LCP1: Ser5 [PhosphoSite, RLIMS-P; PMID 26631483]
MAP3K5: Ser83 [PhosphoSite, SIGNOR; PMID 23608533]; Thr1109 [PhosphoSite, SIGNOR; PMID 23608533]; Thr1326 [PhosphoSite, SIGNOR; PMID 23608533]
MAPT: Thr154 [KEA; PMID 11181841, 11311121, 12387894, 2387894, 9353289, 9546672, 9832145]; Thr212 [KEA; PMID 11181841, 11311121, 12387894, 2387894, 9353289, 9546672, 9832145]; Thr529 [HPRD, KEA; PMID 11181841, 11311121, 12387894, 2387894, 9353289, 9546672, 9832145]; Thr547 [HPRD, PhosphoSite, phosphoELM]
MEF2C: Ser192 [KEA, REACH, RLIMS-P, Sparser; PMID 17630987]; Ser210 [phosphoELM]
METTL1: Ser27 [HPRD, PhosphoSite, SIGNOR, dbPTM; PMID 15861136, 3627513]
MYL12A: Ser19 [PhosphoSite, Sparser; PMID 30377223]
NFATC4: Ser281 [PhosphoSite, SIGNOR; PMID 17213202]; Ser285 [PhosphoSite, SIGNOR; PMID 17213202]; Ser289 [PhosphoNetworks, PhosphoSite, SIGNOR, dbPTM; PMID 17213202, 17081983]; Ser334 [PhosphoNetworks, dbPTM; PMID 18220336]; Ser344 [PhosphoSite, SIGNOR; PMID 17213202]; Ser348 [PhosphoSite]; Ser352 [HPRD, PhosphoSite]; Ser407 [PhosphoSite]; Ser676 [KEA, PhosphoNetworks, PhosphoSite, SIGNOR; PMID 15657420]; Ser739 [PhosphoSite, phosphoELM]
NFKBIA: Ser32 [HPRD, KEA, PhosphoSite, REACH, SIGNOR, Sparser, phosphoELM; PMID 17570479, 20385620, 23936765, 26253302, 28314444]
NR4A1: Ser351 [HPRD, KEA, REACH, SIGNOR; PMID 11274386, 18669648, 16223362, 17570479, 25446259]; Ser364 [HPRD, PhosphoSite, phosphoELM]
PFKFB2: Ser466 [KEA, SIGNOR; PMID 17570479, 2846551, 9211863]
PPP1R3A: Ser46 [HPRD, KEA, PhosphoSite; PMID 10648825]; Ser65 [HPRD, KEA, PhosphoSite, phosphoELM; PMID 10648825, 17570479]
RANBP3: Ser57 [SIGNOR; PMID 18280241]; Ser126 [HPRD, PhosphoSite, phosphoELM]
RELA: Ser276 [PhosphoSite]
RIOK2: Ser483 [PhosphoSite]
RPS6: Ser235 [HPRD, NCI-PID, PhosphoSite, phosphoELM; PMID 17360704]; Ser236 [HPRD, NCI-PID, PhosphoSite, phosphoELM; PMID 17360704]
RPS6KA1: Ser221 [KEA; PMID 10480933, 7642538, 9430688]; Ser230 [HPRD, KEA, PhosphoSite, phosphoELM; PMID 10480933, 7642538, 9430688]
RPS6KA3: Ser227 [HPRD, KEA, PhosphoSite, phosphoELM; PMID 17192257, 18691976, 20230923, 10980595]; Thr231 [HPRD, KEA, PhosphoSite, phosphoELM; PMID 17192257]; Thr365 [HPRD, KEA, PhosphoSite, phosphoELM; PMID 17192257, 18669648, 18691976, 18767875, 19651622, 20230923]; Ser369 [HPRD, KEA, PhosphoSite, phosphoELM; PMID 17322306, 18669648, 18691976, 19651622, 20230923, 17192257]; Ser386 [KEA, RLIMS-P, Reactome; PMID 10856237, 17225856, 19956600, 23936765, 27732676]; Thr581 [HPRD, KEA, PhosphoSite; PMID 17192257]; Ser715 [HPRD, KEA, PhosphoSite, phosphoELM; PMID 17192257, 17924679, 18669648, 18691976, 19007248, 19651622, 19664994, 20058876, 20068231]
RPTOR: Ser719 [HPRD, PhosphoSite, phosphoELM]; Ser722 [HPRD, PhosphoSite, phosphoELM]
RRN3: Ser649 [KEA, PhosphoSite, phosphoELM; PMID 12620228]
SLC9A1: Ser703 [HPRD, KEA, PhosphoSite, Sparser, phosphoELM; PMID 10400637, 30377223]
SLC9A3: Ser663 [PhosphoSite]
SRF: Ser103 [HPRD, KEA, NCI-PID, PhosphoSite, phosphoELM; PMID 10318869, 10753652, 12171911, 17570479, 8413226]
STAT3: Ser727 [HPRD, PhosphoSite, phosphoELM]
STK11: Ser428 [HPRD, KEA, PhosphoSite, phosphoELM; PMID 11297520, 11853558, 17570479]
STMN1: Ser16 [PhosphoSite]
TBX21: Ser503 [PhosphoSite]; Ser507 [PhosphoSite]
TH: Ser40 [KEA, PhosphoSite, SIGNOR; PMID 17570479, 12421349, 7901013]; Ser44 [PhosphoSite]; Ser67 [PhosphoSite]; Ser71 [HPRD, PhosphoSite, SIGNOR, phosphoELM; PMID 12421349, 7901013]
TINF2: Ser295 [HPRD, PhosphoSite, REACH, RLIMS-P, SIGNOR, Sparser, phosphoELM; PMID 23977114]; Ser330 [PhosphoSite, REACH, RLIMS-P, SIGNOR, Sparser; PMID 23977114]
TP53: Ser15 [KEA, REACH, RLIMS-P, SIGNOR; PMID 10446957, 11875057, 15867353, 24086335]
TRAF6: Ser46 [REACH, SIGNOR, Sparser; PMID 29563609, 30140268]
TSC2: Ser1754 [KEA; PMID 15342917]; Ser1755 [KEA; PMID 15342917]; Ser1798 [HPRD, KEA, PhosphoSite, phosphoELM; PMID 15342917]
VGLL1: Ser84 [PhosphoSite, REACH, SIGNOR, Sparser; PMID 33069758]
WWC1: Thr929 [HPRD, PhosphoSite, SIGNOR, phosphoELM; PMID 24269383]; Ser947 [HPRD, PhosphoSite, SIGNOR, phosphoELM; PMID 24269383]
YBX1: Ser102 [HPRD, PhosphoSite, REACH, RLIMS-P, SIGNOR, Sparser, phosphoELM; PMID 19036157, 22674792, 28415756, 35022570]